Organism: Homo sapiens
Source: PhosphoSitePlus regulatory sites

Modified sites with a known effect (2):
- S19 phosphorylation: AQVSRRIsFSASHRL | domain PTPS | function: enzymatic activity, induced | PMID 10531334
- T58 phosphorylation: HNYKVVVtVHGEIDP | domain PTPS | function: molecular association, regulation; phosphorylation | process: cell cycle regulation; carcinogenesis, induced; cell growth, induced; signaling pathway regulation | protein binding: LTBP1 (induced) | note: binds LTB1 subsequently stabilizing LTBP1-iNOS interaction, regulates LTBP1-TGF-? pathway, inhibits SMAD3 phosphorylation | PMID 31628042

Protein: PTS (6-pyruvoyltetrahydropterin synthase)
Protein type: Cofactor and Vitamin Metabolism - folate biosynthesis; EC 4.2.3.12; Lyase; Mitochondrial
UniProt: Q03393
